Ibuprofen
KEGG compound C01588

Properties:
Formula: C13H18O2
Exact mass: 206.1307
Mol weight: 206.28

Classification:
Prodrugs [br08324.html]

Comment:
Same as: D00126

Cross-references:
CAS: 15687-27-1
PubChem: 4743
NIKKAJI: J3.134H
